Mapk14: innate immunity interactions
Curated in InnateDB. Organism: Mus musculus.

Mapk14 physically associates with Ppp2cb (physical association; Mapk14 DNA). anti bait coimmunoprecipitation, mast cell, mast cell line, PMID 15316034
Nfatc3 transcriptionally up-regulates Mapk14 (transcriptional regulation; Mapk14 DNA). chromatin immunoprecipitation assay, pulmonary artery, PMID 19592461